Candidate Homo sapiens genes, from OCR of the figure and alias matching: PXN, GRB2, SRC, GAB1, CDC42, RHO

Caption: PYK2 (protein tyrosine kinase 2); PXN (paxillin); FAK (focal adhesion kinase); SOS (son of sevenless); GRB2 (growth factor receptor-bound protein 2); GAB1 (GRB2-associated binding protein 1); RHO (Ras homolog gene family); RAC1 (ras-related C3 botulinum toxin substrate 1); CDC42 (cell division cycle 42); Pl3K (phosphoinositol 3 kinase).
Paper: MET as a target for treatment of chest tumours. Nicole A. Cipriani, et al. Lung Cancer. ;63(2):169-179. PMC2659375, F2
Pathway figure: MET as a target for treatment of chest tumours
